One subsystem of OptFlux repository model iCY1106, a genome-scale metabolic model of an organism that the file does not name: 10 reactions and 14 genes.

1. 4-Aminobutyrate transaminase, EC 2.6.1.19
   2-oxoglutarate + 4-aminobutanoate <-> l-glutamate + succinate semialdehyde  (mitochondrion)
   Genes: MA-334-90

2. succinate-semialdehyde dehydrogenase, EC 1.2.1.16
   nicotinamide adenine dinucleotide phosphate + water + succinate semialdehyde -> NADPH + succinate + 2 H+  (mitochondrion)
   Genes: MA-189-331

3. 3-oxoacid CoA-transferase, EC 2.8.3.5
   succinyl coenzyme a + acetoacetate <-> succinate + acetoacetyl coenzyme a  (mitochondrion)
   Genes: MA-112-173

4. hydroxymethylglutaryl-CoA synthase, EC 2.3.3.10
   acetyl coenzyme a + water + acetoacetyl coenzyme a -> coenzyme a + H+ + (s)-3-hydroxy-3-methylglutaryl-coa  (mitochondrion)
   Genes: MA-303-30

5. Hydroxymethylglutaryl-CoA lyase, EC 4.1.3.4
   (s)-3-hydroxy-3-methylglutaryl-coa <-> acetyl coenzyme a + acetoacetate  (mitochondrion)
   Genes: MA-334-136

6. Glutamate decarboxylase, EC 4.1.1.15
   H+ + l-glutamate -> carbon dioxide + 4-aminobutanoate  (cytoplasm)
   Genes: (MA-162-57) or (MA-055-308)

7. Acetoacetyl-CoA synthase, EC 6.2.1.16
   adenosine 5'-triphosphate + coenzyme a + acetoacetate -> adenosine 5'-monophosphate + diphosphate + acetoacetyl coenzyme a  (cytoplasm)
   Genes: MA-268-193

8. hydroxymethylglutaryl-CoA synthase, EC 2.3.3.10
   water + acetyl coenzyme a + acetoacetyl coenzyme a -> H+ + coenzyme a + (s)-3-hydroxy-3-methylglutaryl-coa  (cytoplasm)
   Genes: (MA-111-10) or (MA-303-30)

9. Acetolactate synthase, EC 2.2.1.6
   2 pyruvate + H+ -> carbon dioxide + 2-acetolactate  (mitochondrion)
   Genes: MA-120-147 and MA-120-150 and MA-182-73

10. enoyl-CoA hydratase, EC 4.2.1.17
   water + but-2-enoyl-coa -> 3-hydroxybutanoyl-CoA  (mitochondrion)
   Genes: (MA-326-201) or (MA-139-12)

Subsystem: Carbohydrate Metabolism:Butanoate metabolism